Ro 68-3400
Bos taurus, Comparative Toxicogenomics Database, MeSH C480229

Interactions in context:
- Ro 68-3400 inhibits the reaction [oxophenylarsine binds to SLC25A3 protein] (PMID 18667415)
